# MRPS9
Organism: Homo sapiens
Identifier: P82933
Protein name: Small ribosomal subunit protein uS9m

Regulation collected from pathway and interaction resources:
- Binding partners, no direction known: CCNDBP1 [HPRD, SPIKE; PMID 16169070]; HAP1 [HPRD, SPIKE; PMID 16169070, 16713569]; RBM4B [HPRD, SPIKE; PMID 16169070, 17145710]

Intercellular roles and location: intracellular